Organism: Escherichia coli K-12 MG1655
Source: RegulonDB 14.5
Location: 2850647-2856416, forward strand
Promoter sequences: the transcription start is the capital letter

Genes in order:
1. hypA (b2726): hydrogenase 3 Ni(2+) incorporation protein HypA
2. hypB (b2727): hydrogenase isoenzymes Ni(2+) incorporation protein HypB
3. hypC (b2728): hydrogenase maturation factor HypC
4. hypD (b2729): Fe-(CN)2CO cofactor assembly scaffold protein HypD
5. hypE (b2730): carbamoyl dehydratase HypE
6. fhlA (b2731): DNA-binding transcriptional activator FhlA

Transcription units:
- hypA, hypB, hypC, hypD, hypE, fhlA, from promoter hypAp (sigma54), start -20 from hypA, sequence catcgacattattcaccgcagggataatcaacactggcacaattattgcttgtagctggcAatagttaatgggaggcgata; activated by FhlA-formate, IHF; repressed by NsrR. Weak evidence, PMID 1849603, 2280686.
- hypB, hypC, hypD, hypE, fhlA, from promoter hypBp, start -162 from hypB, sequence gccttttgttttgatctggtttgccgcggcagcgtggcggaaggttgtaaactgcacctcGaagaacaagaggccgaatgc; activated by FNR. Weak evidence, PMID 1849603, 2280686.
- hypA, hypB, hypC, hypD, hypE, from promoter hypAp (sigma54), start -20 from hypA, sequence catcgacattattcaccgcagggataatcaacactggcacaattattgcttgtagctggcAatagttaatgggaggcgata; activated by FhlA-formate, IHF; repressed by NsrR; ends at a mapped terminator. Strong evidence, PMID 1849603, 8034728.
- hypB, hypC, hypD, hypE, from promoter hypBp, start -162 from hypB, sequence gccttttgttttgatctggtttgccgcggcagcgtggcggaaggttgtaaactgcacctcGaagaacaagaggccgaatgc; activated by FNR; ends at a mapped terminator. Weak evidence, PMID 1849603.

Operon: hypABCDE-fhlA
